Relations of Homo sapiens CDK7 in Comparative Toxicogenomics Database, through Pathway Commons
Pathway Commons computed the links between genes from records about chemicals. Many just mean that two genes share a chemical or a treatment in the cited papers.

CDK7 changes the state of CCNB1 [PMID 7799941, 14646529]; CDK2 [PMID 1396589, 7629134, 8443411, 9038181, 10085115, 10477583 and 59 more].
CDK7 has its expression controlled by INS [PMID 28628672]; TP53 [PMID 36634904].
CDK7 is affected by 17beta-estradiol [PMID 9705214]; 2,2',4,4'-Tetrabromodiphenyl ether [PMID 26988655]; 2,3,7,8-tetrachlorodibenzodioxine [PMID 9705214]; 3-isobutyl-1-methyl-7H-xanthine [PMID 28628672]; Arsenic [PMID 24473091]; CGP 52608 [PMID 28238834]; Copper [PMID 20931265, 30911355]; FR900359 [PMID 37730182]; Glyphosate [PMID 31295307]; Lactic Acid [PMID 30851411]; N(alpha)-methyl-L-tryptophan [PMID 31054353]; N-(5-\{[(5-tert-butyl-1,3-oxazol-2-yl)methyl]sulfanyl\}-1,3-thiazol-2-yl)piperidine-4-carboxamide [PMID 24102143]; N-acetyl-L-cysteine [PMID 33971260]; Rosiglitazone [PMID 17639046]; aflatoxin B1 [PMID 27153756]; benzo[a]pyrene diol epoxide I [PMID 19150397, 20382639]; bis(2-chloroethyl) sulfide [PMID 33491125]; bisphenol A [PMID 28628672, 29275510]; caffeine [PMID 35688186]; calycosin [PMID 24455688]; carbamazepine [PMID 24752500]; chelator [PMID 30911355]; chloropicrin [PMID 26352163]; chlorpromazine [PMID 15924885]; copper(II) sulfate [PMID 19549813].
CDK7 is affected by crocidolite asbestos [PMID 17331233]; curcumin [PMID 26409325]; cyclosporin A [PMID 20106945, 25562108]; cylindrospermopsin [PMID 23726867]; dexamethasone [PMID 28628672]; diclofenac [PMID 24752500]; dicrotophos [PMID 28302478]; disodium selenite [PMID 16705456]; divanadium pentaoxide [PMID 17459161]; gallic acid [PMID 34408198]; indometacin [PMID 28628672]; ivermectin [PMID 32959892]; lamivudine [PMID 15784690]; lycopene [PMID 17337101]; metformin [PMID 29309887]; methylarsonous acid [PMID 20886546]; myristicin [PMID 24792648]; paclitaxel [PMID 14646529, 29309887]; paracetamol [PMID 25704631, 33971260]; phenobarbital [PMID 19159669, 23091169]; quercetin [PMID 25862958, 30152185]; sodium arsenite [PMID 34032870]; tebufenpyrad [PMID 33512557]; temozolomide [PMID 31758290]; thiosemicarbazone [PMID 20931265].
CDK7 is affected by triazoles [PMID 32217108]; trichostatin A [PMID 28542535]; urethane [PMID 28818685]; valproic acid [PMID 22580532, 25979313]; wogonin [PMID 37515497]; zidovudine [PMID 15784690].
CDK7 is in a complex with ERCC2 [PMID 8692841, 8692842, 9118947, 9852112, 14681455, 15220921 and 3 more]; RORA.